# (Gal)1 (GalNAc)1 (Glc)1 (LFuc)2
KEGG glycan G07174

Properties
Mass: 837.8
Composition: (Gal)1 (GalNAc)1 (Glc)1 (LFuc)2

Cross-references
CCSD
GlyTouCan: G27676JU
JCGGDB: JCGG-STR013010
